Phosphatidylglycerol biosynthesis: steps and enzymes across species

Class: Phospholipid metabolism. Curated in 64 organisms.

Sub-pathway: phosphatidylglycerol from CDP-diacylglycerol
Step 1 of 2:
- CDP-diacylglycerol--glycerol-3-phosphate 3-phosphatidyltransferase (EC 2.7.8.5), 51 proteins: a CDP-1,2-diacyl-sn-glycerol + sn-glycerol 3-phosphate = a 1,2-diacyl-sn-glycero-3-phospho-(1'-sn-glycero-3'-phosphate) + CMP + H(+)
- CDP-diacylglycerol--glycerol-3-phosphate 3-phosphatidyltransferase, mitochondrial (EC 2.7.8.5), 6 proteins: a CDP-1,2-diacyl-sn-glycerol + sn-glycerol 3-phosphate = a 1,2-diacyl-sn-glycero-3-phospho-(1'-sn-glycero-3'-phosphate) + CMP + H(+)
- CDP-diacylglycerol--glycerol-3-phosphate 3-phosphatidyltransferase 1, chloroplastic/mitochondrial (EC 2.7.8.5), 1 protein: a CDP-1,2-diacyl-sn-glycerol + sn-glycerol 3-phosphate = a 1,2-diacyl-sn-glycero-3-phospho-(1'-sn-glycero-3'-phosphate) + CMP + H(+)
- CDP-diacylglycerol--glycerol-3-phosphate 3-phosphatidyltransferase 2 (EC 2.7.8.5), 1 protein: a CDP-1,2-diacyl-sn-glycerol + sn-glycerol 3-phosphate = a 1,2-diacyl-sn-glycero-3-phospho-(1'-sn-glycero-3'-phosphate) + CMP + H(+)
- Probable CDP-diacylglycerol--glycerol-3-phosphate 3-phosphatidyltransferase (EC 2.7.8.5), 1 protein: a CDP-1,2-diacyl-sn-glycerol + sn-glycerol 3-phosphate = a 1,2-diacyl-sn-glycero-3-phospho-(1'-sn-glycero-3'-phosphate) + CMP + H(+)
- CDP-diacylglycerol--glycerol-3-phosphate 3-phosphatidyltransferase 1, chloroplastic (EC 2.7.8.5), 1 protein: a CDP-1,2-diacyl-sn-glycerol + sn-glycerol 3-phosphate = a 1,2-diacyl-sn-glycero-3-phospho-(1'-sn-glycero-3'-phosphate) + CMP + H(+)
Step 2 of 2:
- Phosphatidylglycerophosphatase and protein-tyrosine phosphatase 1 (EC 3.1.3.27, 3.1.3.16, 3.1.3.48), 5 proteins: a 1,2-diacyl-sn-glycero-3-phospho-(1'-sn-glycero-3'-phosphate) + H2O = a 1,2-diacyl-sn-glycero-3-phospho-(1'-sn-glycerol) + phosphate; O-phospho-L-tyrosyl-[protein] + H2O = L-tyrosyl-[protein] + phosphate; O-phospho-L-seryl-[protein] + H2O = L-seryl-[protein] + phosphate; O-phospho-L-threonyl-[protein] + H2O = L-threonyl-[protein] + phosphate; 1,2-di-(9Z-octadecenoyl)-sn-glycero-3-phospho-(1'-sn-glycerol-3'-phosphate) + H2O = 1,2-di-(9Z-octadecenoyl)-sn-glycero-3-phospho-(1'-sn-glycerol) + phosphate; 1,2-dioctanoyl-sn-glycero-3-phospho-(1D-myo-inositol-5-phosphate) + H2O = 1,2-dioctanoyl-sn-glycero-3-phospho-(1D-myo-inositol) + phosphate; a 1-acyl-2-hexanoyl-sn-glycero-3-phospho-(1D-myo-inositol-5-phosphate) + H2O = a 1-acyl-2-hexanoyl-sn-glycero-3-phospho-(1D-myo-inositol) + phosphate; 1,2-dibutyryl-sn-glycero-3-phospho-(1D-myo-inositol-5-phosphate) + H2O = 1,2-dibutyryl-sn-glycero-3-phospho-(1D-myo-inositol) + phosphate
- Phosphatidylglycerophosphatase B (EC 3.1.3.27, 3.6.1.75, 3.1.3.4, 3.6.1.27), 4 proteins: a 1,2-diacyl-sn-glycero-3-phospho-(1'-sn-glycero-3'-phosphate) + H2O = a 1,2-diacyl-sn-glycero-3-phospho-(1'-sn-glycerol) + phosphate; a 1,2-diacyl-sn-glycerol 3-diphosphate + H2O = a 1,2-diacyl-sn-glycero-3-phosphate + phosphate + H(+); a 1,2-diacyl-sn-glycero-3-phosphate + H2O = a 1,2-diacyl-sn-glycerol + phosphate; di-trans,octa-cis-undecaprenyl diphosphate + H2O = di-trans,octa-cis-undecaprenyl phosphate + phosphate + H(+)
- Phosphatidylglycerophosphatase A (EC 3.1.3.27), 2 proteins: a 1,2-diacyl-sn-glycero-3-phospho-(1'-sn-glycero-3'-phosphate) + H2O = a 1,2-diacyl-sn-glycero-3-phospho-(1'-sn-glycerol) + phosphate
- Phosphatidylglycerophosphatase C (EC 3.1.3.27), 2 proteins: a 1,2-diacyl-sn-glycero-3-phospho-(1'-sn-glycero-3'-phosphate) + H2O = a 1,2-diacyl-sn-glycero-3-phospho-(1'-sn-glycerol) + phosphate
- Probable phosphatidylglycerophosphatase, mitochondrial (EC 3.1.3.27), 1 protein: a 1,2-diacyl-sn-glycero-3-phospho-(1'-sn-glycero-3'-phosphate) + H2O = a 1,2-diacyl-sn-glycero-3-phospho-(1'-sn-glycerol) + phosphate
- Phosphatidylglycerophosphatase GEP4, mitochondrial (EC 3.1.3.27), 1 protein: a 1,2-diacyl-sn-glycero-3-phospho-(1'-sn-glycero-3'-phosphate) + H2O = a 1,2-diacyl-sn-glycero-3-phospho-(1'-sn-glycerol) + phosphate
- Phosphatidylglycerophosphatase B (EC 3.1.3.27), 1 protein: a 1,2-diacyl-sn-glycero-3-phospho-(1'-sn-glycero-3'-phosphate) + H2O = a 1,2-diacyl-sn-glycero-3-phospho-(1'-sn-glycerol) + phosphate
- Phosphatidylglycerophosphatase PgpP (EC 3.1.3.27), 1 protein: a 1,2-diacyl-sn-glycero-3-phospho-(1'-sn-glycero-3'-phosphate) + H2O = a 1,2-diacyl-sn-glycero-3-phospho-(1'-sn-glycerol) + phosphate
- Phosphatidylglycerophosphate phosphatase 1, chloroplastic/mitochondrial (EC 3.1.3.27), 1 protein: a 1,2-diacyl-sn-glycero-3-phospho-(1'-sn-glycero-3'-phosphate) + H2O = a 1,2-diacyl-sn-glycero-3-phospho-(1'-sn-glycerol) + phosphate
- Phosphatidylglycerophosphate phosphatase PTPMT1 (EC 3.1.3.27, 3.1.3.16, 3.1.3.48), 1 protein: O-phospho-L-seryl-[protein] + H2O = L-seryl-[protein] + phosphate; O-phospho-L-threonyl-[protein] + H2O = L-threonyl-[protein] + phosphate; O-phospho-L-tyrosyl-[protein] + H2O = L-tyrosyl-[protein] + phosphate; a 1,2-diacyl-sn-glycero-3-phospho-(1'-sn-glycero-3'-phosphate) + H2O = a 1,2-diacyl-sn-glycero-3-phospho-(1'-sn-glycerol) + phosphate
- Phosphatidylglycerophosphate phosphatase PTPMT2 (EC 3.1.3.27, 3.1.3.16, 3.1.3.48), 1 protein: O-phospho-L-seryl-[protein] + H2O = L-seryl-[protein] + phosphate; O-phospho-L-threonyl-[protein] + H2O = L-threonyl-[protein] + phosphate; O-phospho-L-tyrosyl-[protein] + H2O = L-tyrosyl-[protein] + phosphate; a 1,2-diacyl-sn-glycero-3-phospho-(1'-sn-glycero-3'-phosphate) + H2O = a 1,2-diacyl-sn-glycero-3-phospho-(1'-sn-glycerol) + phosphate
- Phosphatidylglycerophosphate phosphatase 1, chloroplastic (EC 3.1.3.27), 1 protein: a 1,2-diacyl-sn-glycero-3-phospho-(1'-sn-glycero-3'-phosphate) + H2O = a 1,2-diacyl-sn-glycero-3-phospho-(1'-sn-glycerol) + phosphate
